EC 2.5.1.47: cysteine synthase (BRENDA) (part 14 of 14)
Reaction: O-acetyl-L-serine + hydrogen sulfide = L-cysteine + acetate

Names used (continued):
- CysM; Escherichia coli, Staphylococcus aureus, Salmonella enterica subsp. enterica serovar Typhimurium [Claus 2005, Lithgow 2004, Nakatani 2012, Benoni 2016, Pieroni 2016, Magalhaes 2018]
- Cysteine synthase; Glycine max, Oryza sativa [Chronis 2003, Moontongchoon 2008]
- cysteine synthase 1 (UniProt); Arabidopsis thaliana [Tahir 2013, Birke 2013]
- cysteine synthase A; Salmonella enterica subsp. enterica serovar Typhimurium, Brucella abortus, Escherichia coli [Pieroni 2016, Jain 2013, Benoni 2017a, Magalhaes 2018]
- cysteine synthase A (UniProt); Salmonella enterica subsp. enterica serovar Typhimurium [Spyrakis 2013b]
- cysteine synthase B; Salmonella enterica subsp. enterica serovar Typhimurium [Pieroni 2016, Magalhaes 2018]
- cysteine synthase B (UniProt); Salmonella enterica subsp. enterica serovar Typhimurium [Spyrakis 2013b]
- cysteine synthase, chloroplastic/chromoplastic (UniProt); Arabidopsis thaliana [Birke 2013]
- cysteine synthase, mitochondrial (UniProt); Arabidopsis thaliana [Birke 2013]
- DcsD; Streptomyces lavendulae [Uda 2013, Uda 2015]
- EhCS; Entamoeba histolytica [Krishna 2007]
- EhCS1; Entamoeba histolytica [Mori 2015]
- EhCS3; Entamoeba histolytica [Mori 2015]
- EhOASS; Entamoeba histolytica [Chinthalapudi 2008]
- Fn1220; Fusobacterium nucleatum subsp. nucleatum [Mothersole 2019]
- GmOAS-TL1; Glycine max [Zhang 2008b]
- GmOAS-TL2; Glycine max [Zhang 2008b]
- GmOAS-TL3; Glycine max [Zhang 2008b]
- GmOAS-TL4; Glycine max [Zhang 2008b]
- GmOAS-TL6; Glycine max [Zhang 2008b]
- GmOAS-TL7; Glycine max [Zhang 2008b]
- GmOASTL4; Glycine max [Ning 2010]
- GsOAS-TL1; Glycine max [Zhang 2008a]
- GYY4137; Caenorhabditis elegans [Qabazard 2013]
- HiOASS; Haemophilus influenzae [Campanini 2005]
- HiOASS-A; Haemophilus influenzae [Salsi 2010b]
- lanthionine synthase; Fusobacterium nucleatum subsp. nucleatum [Mothersole 2019]
- LbrCS; Leishmania braziliensis [Romero 2015]
- MCSA1; Mimosa pudica [Harun-Ur-Rashid 2018]
- Nt-OAS-TL; Nicotiana tabacum [Wirtz 2007]
- O -acetylserine (thiol)-lyase; Azospirillum brasilense [Ramirez 2006]
- O-acetyl-L-serine (thiol) lyase; Arabidopsis thaliana [Wirtz 2004]
- O-acetyl-L-serine sulfhydrylase; Entamoeba histolytica [Yadava 2015]
- O-acetyl-L-serine sulfhydrylase B; Escherichia coli [Nakamura 2015]
- O-acetyl-serine (thiol) lyase; Lathyrus sativus [Chakraborty 2018]
- O-acetylserine (thiol) lyase; Nicotiana plumbaginifolia, Saccharomyces cerevisiae, Glycine max, Leucaena leucocephala, Arabidopsis thaliana [Liszewska 2005, Liszewska 2007, Ning 2010, Yafuso 2014, Tahir 2013, Wawrzynska 2013]
- O-acetylserine (thiol)-lyase A; Salmonella enterica subsp. enterica serovar Typhimurium [Chattopadhyay 2007]
- O-acetylserine (thiol)-lyase B; Salmonella enterica subsp. enterica serovar Typhimurium [Chattopadhyay 2007]
- O-acetylserine sulfhydrylase; Salmonella enterica subsp. enterica serovar Typhimurium, Mycobacterium tuberculosis, Haemophilus influenzae, Entamoeba histolytica, Acidithiobacillus ferrooxidans, Acidithiobacillus ferrooxidans ATCC 23270, Escherichia coli, Glycine max, Microcystis aeruginosa, Staphylococcus aureus, Arabidopsis thaliana, Bacillus subtilis, Caenorhabditis elegans [Chattopadhyay 2007, Schnell 2007, Campanini 2005, Tai 2008a, Chinthalapudi 2008, Zheng 2009, Ozaki 2009, Kumaran 2009, Salsi 2010b, Ozaki 2008, Lu 2014, Campanini 2015, Benoni 2016, Mori 2015, Pieroni 2016, Spyrakis 2013b]
- O-acetylserine sulfhydrylase (cysteine synthase is a multiprotein assembly formed by the pyridoxal 5'-phosphate-dependent enzyme O-acetylserine sulfhydrylase and serine acetyltransferase); Haemophilus influenzae [Salsi 2010a]
- O-acetylserine sulfhydrylase A; Salmonella enterica subsp. enterica serovar Typhimurium, Staphylococcus aureus, Glycine max, Haemophilus influenzae, Arabidopsis thaliana, Mycobacterium tuberculosis, Bacillus subtilis, Escherichia coli, Caenorhabditis elegans, Entamoeba histolytica [Chattopadhyay 2007, Campanini 2015]
- O-acetylserine sulfhydrylase B; Salmonella enterica subsp. enterica serovar Typhimurium [Chattopadhyay 2007]
- O-acetylserine sulfhydrylase isoenzyme B; Escherichia coli [Claus 2005]
- O-acetylserine sulfhydrylase-A; Salmonella enterica subsp. enterica serovar Typhimurium [Tai 2008b, Spyrakis 2013b]
- O-acetylserine sulfhydrylase-B; Escherichia coli, Salmonella enterica subsp. enterica serovar Typhimurium [Zhao 2006, Guan 2009, Spyrakis 2013b]
- O-acetylserine thiol lyase; Nicotiana tabacum [Wirtz 2007]
- O-acetylserine(thiol)lyase; Glycine max, Chlorella sorokiniana, Arabidopsis thaliana [Zhang 2008a, Salbitani 2014, Birke 2013]
- O-acetylserine-(thiol)lyase; Bacillus subtilis [Albanesi 2005]
- O3-acetyl-L-serine:hydrogen-sulfide 2-amino-2-carboxyethyltransferase; Arabidopsis thaliana [Wawrzynska 2013]
- OAS thiol-lyases; Bacillus subtilis [Hullo 2007]
- OAS-TL; Arabidopsis thaliana, Glycine max, Leucaena leucocephala [Wirtz 2004, Zhang 2008a, Wirtz 2012, Yafuso 2014]
- OAS-TL A; Solanum tuberosum, Arabidopsis thaliana [Riemenschneider 2005, Birke 2013]
- OAS-TL B; Solanum tuberosum, Arabidopsis thaliana [Riemenschneider 2005, Birke 2013]
- OAS-TL C; Arabidopsis thaliana [Birke 2013, Wawrzynska 2013]
- OASA1; Arabidopsis thaliana [Alvarez 2011]
- OASB; Arabidopsis thaliana [Mueller 2017]
- OASS; Haemophilus influenzae, Azospirillum brasilense, Salmonella enterica subsp. enterica serovar Typhimurium, Acidithiobacillus ferrooxidans, Acidithiobacillus ferrooxidans ATCC 23270, Escherichia coli, Glycine max, Salmonella enterica, Microcystis aeruginosa, Staphylococcus aureus, Arabidopsis thaliana, Mycobacterium tuberculosis, Bacillus subtilis, Caenorhabditis elegans, Entamoeba histolytica, Fusobacterium nucleatum subsp. nucleatum [Huang 2005, Ramirez 2006, Guan 2009, Zheng 2009, Ozaki 2009, Kumaran 2009, Salsi 2010a, Salsi 2010b, Spyrakis 2013a, Lu 2014, Campanini 2015, Benoni 2016, Pieroni 2016, Yadava 2015, Mothersole 2019]
- OASS-A; Salmonella enterica subsp. enterica serovar Typhimurium [Rabeh 2005, Tai 2008a, Tai 2008b, Ozaki 2008, Magalhaes 2018]
- OASS-B; Escherichia coli, Salmonella enterica subsp. enterica serovar Typhimurium [Zhao 2006, Nakatani 2012, Nakamura 2015, Magalhaes 2018]
- OASS-B (produced under unaerobic grwoth conditions in contrast to OASS-A); Salmonella enterica subsp. enterica serovar Typhimurium [Guan 2009]
- OASTL; Typha latifolia, Phragmites australis, Glycine max, Chlorella sorokiniana, Mimosa pudica [Fediuc 2005, Ning 2010, Salbitani 2014, Harun-Ur-Rashid 2018]
- OASTL-A; Nicotiana plumbaginifolia, Saccharomyces cerevisiae [Liszewska 2005, Liszewska 2007]
- OASTL-A1; Arabidopsis thaliana, Oryza sativa Japonica Group [Tahir 2013, Wang 2020]
- old3-1; Arabidopsis thaliana [Tahir 2013]
- OPSS; Aeropyrum pernix [Nakamura 2012]
- Os01g0290600; Oryza sativa Japonica Group [Shen 2019]
- Os03g53650; Oryza sativa Japonica Group [Wang 2020]
- protein ONSET OF LEAF DEATH 3; Arabidopsis thaliana [Tahir 2013]
- RCS3; Oryza sativa Japonica Group [Wang 2020]
- SSC synthase; Escherichia coli [Nakatani 2012]
- StOASTL A; Solanum tuberosum [Riemenschneider 2005]
- StOASTL B; Solanum tuberosum [Riemenschneider 2005]
- sulfhydrylase/cysteine synthase; Caenorhabditis elegans [Qabazard 2013]
- TvCS1; Trichomonas vaginalis [Westrop 2006]

References:
[Claus 2005] Claus, M.T.; Zocher, G.E.; Maier, T.H.; Schulz, G.E. Structure of the O-acetylserine sulfhydrylase isoenzyme CysM from Escherichia coli (2005), Biochemistry, 44, 8620-8626.
[Chronis 2003] Chronis, D.; Krishnan, H.B. Sulfur assimilation in soybean: molecular cloning and characterization of O-acetylserine (thiol) lyase (cysteine synthase) (2003), Crop Sci., 43, 1819-1827.
[Lithgow 2004] Lithgow, J.K.; Hayhurst, E.J.; Cohen, G.; Aharonowitz, Y.; Foster, S.J. Role of a cysteine synthase in Staphylococcus aureus (2004), J. Bacteriol., 186, 1579-1590.
[Huang 2005] Huang, B.; Vetting, M.W.; Roderick, S.L. The active site of O-acetylserine sulfhydrylase is the anchor point for bienzyme complex formation with serine acetyltransferase (2005), J. Bacteriol., 187, 3201-3205.
[Wirtz 2004] Wirtz, M.; Droux, M.; Hell, R. O-acetylserine (thiol) lyase: an enigmatic enzyme of plant cysteine biosynthesis revisited in Arabidopsis thaliana (2004), J. Exp. Bot., 55, 1785-1798.
[Fediuc 2005] Fediuc, E.; Lips, S.H.; Erdei, L. O-acetylserine (thiol) lyase activity in Phragmites and Typha plants under cadmium and NaCl stress conditions and the involvement of ABA in the stress response (2005), J. Plant Physiol., 162, 865-872.
[Liszewska 2005] Liszewska, F.; Gaganidze, D.; Sirko, A. Isolation of Nicotiana plumbaginifolia cDNAs encoding isoforms of serine acetyltransferase and O-acetylserine (thiol) lyase in a yeast two-hybrid system with Escherichia coli cysE and cysK genes as baits (2005), Acta Biochim. Pol., 52, 117-128.
[Krishna 2007] Krishna, C.; Jain, R.; Kashav, T.; Wadhwa, D.; Alam, N.; Gourinath, S. Crystallization and preliminary crystallographic analysis of cysteine synthase from Entamoeba histolytica (2007), Acta Crystallogr. Sect. F, F63, 512-515.
[Rabeh 2005] Rabeh, W.M.; Alguindigue, S.S.; Cook, P.F. Mechanism of the addition half of the O-acetylserine sulfhydrylase-A reaction (2005), Biochemistry, 44, 5541-5550.
[Chattopadhyay 2007] Chattopadhyay, A.; Meier, M.; Ivaninskii, S.; Burkhard, P.; Speroni, F.; Campanini, B.; Bettati, S.; Mozzarelli, A.; Rabeh, W.M.; Li, L.; Cook, P.F. Structure, mechanism, and conformational dynamics of O-acetylserine sulfhydrylase from Salmonella typhimurium: comparison of A and B isozymes (2007), Biochemistry, 46, 8315-8330.
[Liszewska 2007] Liszewska, F.; Lewandowska, M.; Plochocka, D.; Sirko, A. Mutational analysis of O-acetylserine (thiol) lyase conducted in yeast two-hybrid system (2007), Biochim. Biophys. Acta, 1774, 450-455.
[Ramirez 2006] Ramirez, A.; Castaneda, M.; Xiqui, M.L.; Sosa, A.; Baca, B.E. Identification, cloning and characterization of cysK, the gene encoding O-acetylserine (thiol)-lyase from Azospirillum brasilense, which is involved in tellurite resistance (2006), FEMS Microbiol. Lett., 261, 272-279.
[Albanesi 2005] Albanesi, D.; Mansilla, M.C.; Schujman, G.E.; de Mendoza, D. Bacillus subtilis cysteine synthetase is a global regulator of the expression of genes involved in sulfur assimilation (2005), J. Bacteriol., 187, 7631-7638.
[Hullo 2007] Hullo, M.F.; Auger, S.; Soutourina, O.; Barzu, O.; Yvon, M.; Danchin, A.; Martin-Verstraete, I. Conversion of methionine to cysteine in Bacillus subtilis and its regulation (2007), J. Bacteriol., 189, 187-197.
[Westrop 2006] Westrop, G.D.; Goodall, G.; Mottram, J.C.; Coombs, G.H. Cysteine biosynthesis in Trichomonas vaginalis involves cysteine synthase utilizing O-phosphoserine (2006), J. Biol. Chem., 281, 25062-25075.
[Schnell 2007] Schnell, R.; Oehlmann, W.; Singh, M.; Schneider, G. Structural insights into catalysis and inhibition of O-acetylserine sulfhydrylase from Mycobacterium tuberculosis: Crystal structures of the enzyme - alpha -aminoacrylate intermediate and an enzyme-inhibitor complex (2007), J. Biol. Chem., 282, 23473-23481.
[Zhang 2008a] Zhang, C.; Meng, Q.; Gai, J.; Yu, D. Cloning and functional characterization of an O-acetylserine(thiol)lyase-encoding gene in wild soybean (Glycine soja) (2008), Mol. Biol. Rep., 35, 527-534.
[Wirtz 2007] Wirtz, M.; Hell, R. Dominant-negative modification reveals the regulatory function of the multimeric cysteine synthase protein complex in transgenic tobacco (2007), Plant Cell, 19, 625-639.
[Riemenschneider 2005] Riemenschneider, A.; Riedel, K.; Hoefgen, R.; Papenbrock, J.; Hesse, H. Impact of reduced O-acetylserine(thiol)lyase isoform contents on potato plant metabolism (2005), Plant Physiol., 137, 892-900.
[Zhao 2006] Zhao, C.; Kumada, Y.; Imanaka, H.; Imamura, K.; Nakanishi, K. Cloning, overexpression, purification, and characterization of O-acetylserine sulfhydrylase-B from Escherichia coli (2006), Protein Expr. Purif., 47, 607-613.
[Campanini 2005] Campanini, B.; Speroni, F.; Salsi, E.; Cook, P.F.; Roderick, S.L.; Huang, B.; Bettati, S.; Mozzarelli, A. Interaction of serine acetyltransferase with O-acetylserine sulfhydrylase active site: evidence from fluorescence spectroscopy (2005), Protein Sci., 14, 2115-2124.
[Tai 2008a] Tai, C.H.; Rabeh, W.M.; Guan, R.; Schnackerz, K.D.; Cook, P.F. Role of histidine-152 in cofactor orientation in the PLP-dependent O-acetylserine sulfhydrylase reaction (2008), Arch. Biochem. Biophys., 472, 115-125.
[Tai 2008b] Tai, C.H.; Rabeh, W.M.; Guan, R.; Schnackerz, K.D.; Cook, P.F. Effect of mutation of lysine-120, located at the entry to the active site of O-acetylserine sulfhydrylase-A from Salmonella typhimurium (2008), Biochim. Biophys. Acta, 1784, 629-637.
[Moontongchoon 2008] Moontongchoon, P.; Chadchawan, S.; Leepipatpiboon, N.; Akaracharanya, A.; Shinmyo, A.; Sano, H. Cadmium-tolerance of transgenic Ipomoea aquatica expressing serine acetyltransferase and cysteine synthase (2008), Plant Biotechnol., 25, 201-203.
[Chinthalapudi 2008] Chinthalapudi, K.; Kumar, M.; Kumar, S.; Jain, S.; Alam, N.; Gourinath, S. Crystal structure of native O-acetyl-serine sulfhydrylase from Entamoeba histolytica and its complex with cysteine: structural evidence for cysteine binding and lack of interactions with serine acetyl transferase (2008), Proteins, 72, 1222-1232.
[Guan 2009] Guan, R.; Nimmo, S.A.; Schnackerz, K.D.; Cook, P.F. (31)P NMR studies of O-acetylserine sulfhydrylase-B from Salmonella typhimurium (2009), Arch. Biochem. Biophys., 487, 85-90.
[Ning 2010] Ning, H.; Zhang, C.; Yao, Y.; Yu, D. Overexpression of a soybean O-acetylserine (thiol) lyase-encoding gene GmOASTL4 in tobacco increases cysteine levels and enhances tolerance to cadmium stress (2010), Biotechnol. Lett., 32, 557-564.
[Zheng 2009] Zheng, C.; Nie, L.; Qian, L.; Wang, Z.; Liu, G.; Liu, J. K30, H150, and H168 Are Essential Residues for Coordinating Pyridoxal 5-Phosphate of O-Acetylserine Sulfhydrylase from Acidithiobacillus ferrooxidans (2009), Curr. Microbiol., 60, 461-465.
[Ozaki 2009] Ozaki, S.; Nakahara, A.; Sakaguchi, C. Mutagenesis of Gln-142 and Phe-143 of O-acetylserine sulfhydrylase (2009), J. Biochem. Mol. Biol. Biophys., 4, 117-124.
[Kumaran 2009] Kumaran, S.; Yi, H.; Krishnan, H.B.; Jez, J.M. Assembly of the cysteine synthase complex and the regulatory role of protein-protein interactions (2009), J. Biol. Chem., 284, 10268-10275.
[Salsi 2010a] Salsi, E.; Campanini, B.; Bettati, S.; Raboni, S.; Roderick, S.L.; Cook, P.F.; Mozzarelli, A. A two-step process controls the formation of the bienzyme cysteine synthase complex (2010), J. Biol. Chem., 285, 12813-12822.
[Salsi 2010b] Salsi, E.; Bayden, A.S.; Spyrakis, F.; Amadasi, A.; Campanini, B.; Bettati, S.; Dodatko, T.; Cozzini, P.; Kellogg, G.E.; Cook, P.F.; Roderick, S.L.; Mozzarelli, A. Design of O-acetylserine sulfhydrylase inhibitors by mimicking nature (2010), J. Med. Chem., 53, 345-356.
[Zhang 2008b] Zhang, C.; Meng, Q.; Zhang, M.; Huang, F.; Gai, J.; Yu, D. Characterization of O-acetylserine(thiol)lyase-encoding genes reveals their distinct but cooperative expression in cysteine synthesis of soybean [Glycine max (L.) Merr.] (2008), Plant Mol. Biol. Rep., 26, 277-291.
[Ozaki 2008] Ozaki, S.; Yoshiya, M. Mutagenesis of arginine-186 located on a helix interacting with pyridoxal 5'-phosphate in O-acetylserine sulfhydrylase (2008), Asian J. Biochem., 3, 351-358.
[Uda 2013] Uda, N.; Matoba, Y.; Kumagai, T.; Oda, K.; Noda, M.; Sugiyama, M . Establishment of an in vitro D-cycloserine-synthesizing system by using O-ureido-L-serine synthase and D-cycloserine synthetase found in the biosynthetic pathway (2013), Antimicrob. Agents Chemother., 57, 2603-2612.
[Spyrakis 2013a] Spyrakis, F.; Felici, P.; Bayden, A.S.; Salsi, E.; Miggiano, R.; Kellogg, G.E.; Cozzini, P.; Cook, P.F.; Mozzarelli, A.; Campanini, B. Fine tuning of the active site modulates specificity in the interaction of O-acetylserine sulfhydrylase isozymes with serine acetyltransferase (2013), Biochim. Biophys. Acta, 1834, 169-181.
[Alvarez 2011] Alvarez, C.; Lozano-Juste, J.; Romero, L.C.; Garcia, I.; Gotor, C.; Leon, J. Inhibition of Arabidopsis O-acetylserine(thiol)lyase A1 by tyrosine nitration (2011), J. Biol. Chem., 286, 578-586.
[Wirtz 2012] Wirtz, M.; Beard, K.F.; Lee, C.P.; Boltz, A.; Schwarzlaender, M.; Fuchs, C.; Meyer, A.J.; Heeg, C.; Sweetlove, L.J.; Ratcliffe, R.G.; Hell, R. Mitochondrial cysteine synthase complex regulates O-acetylserine biosynthesis in plants (2012), J. Biol. Chem., 287, 27941-27947.
[Nakamura 2012] Nakamura, T.; Kawai, Y.; Kunimoto, K.; Iwasaki, Y.; Nishii, K.; Kataoka, M.; Ishikawa, K. Structural analysis of the substrate recognition mechanism in O-phosphoserine sulfhydrylase from the hyperthermophilic archaeon Aeropyrum pernix K1 (2012), J. Mol. Biol., 422, 33-44.
[Nakatani 2012] Nakatani, T.; Ohtsu, I.; Nonaka, G.; Wiriyathanawudhiwong, N.; Morigasaki, S.; Takagi, H. Enhancement of thioredoxin/glutaredoxin-mediated L-cysteine synthesis from S-sulfocysteine increases L-cysteine production in Escherichia coli (2012), Microb. Cell Fact., 11, 62.
[Romero 2015] Romero, I.; Tellez, J.; Romanha, A.J.; Steindel, M.; Grisard, E.C. Upregulation of cysteine synthase and cystathionine beta-synthase contributes to Leishmania braziliensis survival under oxidative stress (2015), Antimicrob. Agents Chemother., 59, 4770-4781.
[Yafuso 2014] Yafuso, J.T.; Negi, V.S.; Bingham, J.P.; Borthakur, D. An O-acetylserine (thiol) lyase from Leucaena leucocephala is a cysteine synthase but not a mimosine synthase (2014), Appl. Biochem. Biotechnol., 173, 1157-1168.
[Lu 2014] Lu, M.; Xu, B.Y.; Zhou, K.; Cheng, W.; Jiang, Y.L.; Chen, Y.; Zhou, C.Z. Structural and biochemical analyses of Microcystis aeruginosa O-acetylserine sulfhydrylases reveal a negative feedback regulation of cysteine biosynthesis (2014), Biochim. Biophys. Acta, 1844, 308-315.
[Campanini 2015] Campanini, B.; Benoni, R.; Bettati, S.; Beck, C.M.; Hayes, C.S.; Mozzarelli, A. Moonlighting O-acetylserine sulfhydrylase: new functions for an old protein (2015), Biochim. Biophys. Acta, 1854, 1184-1193.
[Nakamura 2015] Nakamura, T.; Asai, S.; Nakata, K.; Kunimoto, K.; Oguri, M.; Ishikawa, K. Thermostability and reactivity in organic solvent of O-phospho-L-serine sulfhydrylase from hyperthermophilic archaeon Aeropyrum pernix K1 (2015), Biosci. Biotechnol. Biochem., 79, 1280-1286.
[Uda 2015] Uda, N.; Matoba, Y.; Oda, K.; Kumagai, T.; Sugiyama, M. The structural and mutational analyses of O-ureido-L-serine synthase necessary for D-cycloserine biosynthesis (2015), FEBS J., 282, 3929-3944.
[Benoni 2016] Benoni, R.; Pertinhez, T.A.; Spyrakis, F.; Davalli, S.; Pellegrino, S.; Paredi, G.; Pezzotti, A.; Bettati, S.; Campanini, B.; Mozzarelli, A. Structural insight into the interaction of O-acetylserine sulfhydrylase with competitive, peptidic inhibitors by saturation transfer difference-NMR (2016), FEBS Lett., 590, 943-953.
[Mori 2015] Mori, M.; Jeelani, G.; Masuda, Y.; Sakai, K.; Tsukui, K.; Waluyo, D.; Tarwadi, D.; Watanabe, Y.; Nonaka, K.; Matsumoto, A.; Omura, S.; Nozaki, T.; Shiomi, K. Identification of natural inhibitors of Entamoeba histolytica cysteine synthase from microbial secondary metabolites (2015), Front. Microbiol., 6, 962.
[Pieroni 2016] Pieroni, M.; Annunziato, G.; Beato, C.; Wouters, R.; Benoni, R.; Campanini, B.; Pertinhez, T.A.; Bettati, S.; Mozzarelli, A.; Costantino, G. Rational design, synthesis, and preliminary structure-activity relationships of alpha-substituted-2-phenylcyclopropane carboxylic acids as inhibitors of Salmonella typhimurium O-acetylserine sulfhydrylase (2016), J. Med. Chem., 59, 2567-2578.
[Yadava 2015] Yadava, U.; Shukla, B.K.; Roychoudhury, M.; Kumar, D. Pyrazolo[3,4-d]pyrimidines as novel inhibitors of O-acetyl-L-serine sulfhydrylase of Entamoeba histolytica: an in silico study (2015), J. Mol. Model., 21, 96.
[Salbitani 2014] Salbitani, G.; Wirtz, M.; Hell, R.; Carfagna, S. Affinity purification of O-acetylserine(thiol)lyase from Chlorella sorokiniana by recombinant proteins from Arabidopsis thaliana (2014), Metabolites, 4, 629-639.
[Tahir 2013] Tahir, J.; Watanabe, M.; Jing, H.; Hunter, D.; Tohge, T.; Nunes-Nesi, A.; Brotman, Y.; Fernie, A.; Hoefgen, R.; Dijkwel, P. Activation of R-mediated innate immunity and disease susceptibility is affected by mutations in a cytosolic O-acetylserine (thiol) lyase in Arabidopsis (2013), Plant J., 73, 118-130.
[Birke 2013] Birke, H.; Heeg, C.; Wirtz, M.; Hell, R. Successful fertilization requires the presence of at least one major O-acetylserine(thiol)lyase for cysteine synthesis in pollen of Arabidopsis (2013), Plant Physiol., 163, 959-972.
[Wawrzynska 2013] Wawrzynska, A.; Kurzyk, A.; Mierzwinska, M.; Plochocka, D.; Wieczorek, G.; Sirko, A. Direct targeting of Arabidopsis cysteine synthase complexes with synthetic polypeptides to selectively deregulate cysteine synthesis (2013), Plant Sci., 207, 148-157.
[Spyrakis 2013b] Spyrakis, F.; Singh, R.; Cozzini, P.; Campanini, B.; Salsi, E.; Felici, P.; Raboni, S.; Benedetti, P.; Cruciani, G.; Kellogg, G.E.; Cook, P.F.; Mozzarelli, A. Isozyme-specific ligands for O-acetylserine sulfhydrylase, a novel antibiotic target (2013), PLoS ONE, 8, e77558.
[Qabazard 2013] Qabazard, B.; Ahmed, S.; Li, L.; Arlt, V.M.; Moore, P.K.; Stuerzenbaum, S.R. C. elegans aging is modulated by hydrogen sulfide and the sulfhydrylase/cysteine synthase cysl-2 (2013), PLoS ONE, 8, e80135.
[Jain 2013] Jain, S.; Afley, P.; Kumar, S. Immunological responses to recombinant cysteine synthase A of Brucella abortus in BALB/c mice (2013), World J. Microbiol. Biotechnol., 29, 907-913.
[Chakraborty 2018] Chakraborty, S.; Mitra, J.; Samanta, M.K.; Sikdar, N.; Bhattacharyya, J.; Manna, A.; Pradhan, S.; Chakraborty, A.; Pati, B.R. Tissue specific expression and in-silico characterization of a putative cysteine synthase gene from Lathyrus sativus L. (2018), Gene Expr. Patterns, 27, 128-134 .
[Mothersole 2019] Mothersole, R.; Wolthers, K. Structural and kinetic insight into the biosynthesis of H2S and L-lanthionine from L-cysteine by a pyridoxal L-phosphate-dependent enzyme from Fusobacterium nucleatum (2019), Biochemistry, 58, 3592-3603 .
[Benoni 2017a] Benoni, R.; De Bei, O.; Paredi, G.; Hayes, C.S.; Franko, N.; Mozzarelli, A.; Bettati, S.; Campanini, B. Modulation of Escherichia coli serine acetyltransferase catalytic activity in the cysteine synthase complex (2017), FEBS Lett., 591, 1212-1224 .
[Magalhaes 2018] Magalhaes, J.; Franko, N.; Annunziato, G.; Welch, M.; Dolan, S.K.; Bruno, A.; Mozzarelli, A.; Armao, S.; Jirgensons, A.; Pieroni, M.; Costantino, G.; Campanini, B. Discovery of novel fragments inhibiting O-acetylserine sulphhydrylase by combining scaffold hopping and ligand-based drug design (2018), J. Enzyme Inhib. Med. Chem., 33, 1444-1452 .
[Wang 2020] Wang, C.; Zheng, L.; Tang, Z.; Sun, S.; Ma, J.F.; Huang, X.Y.; Zhao, F.J. OASTL-A1 functions as a cytosolic cysteine synthase and affects arsenic tolerance in rice (2020), J. Exp. Bot., 71, 3678-3689 .
[Harun-Ur-Rashid 2018] Harun-Ur-Rashid, M.H.; Iwasaki, H.; Oogai, S.; Fukuta, M.; Parveen, S.; Hossain, M.A.; Anai, T.; Oku, H. Molecular characterization of cytosolic cysteine synthase in Mimosa pudica (2018), J. Plant Res., 131, 319-329 .
[Shen 2019] Shen, J.; Su, Y.; Zhou, C.; Zhang, F.; Zhou, H.; Liu, X.; Wu, D.; Yin, X.; Xie, Y.; Yuan, X. A putative rice l-cysteine desulfhydrase encodes a true L-cysteine synthase that regulates plant cadmium tolerance (2019), Plant Growth Regul., 89, 217-226 .
[Mueller 2017] Mueller, S.M.; Wang, S.; Telman, W.; Liebthal, M.; Schnitzer, H.; Viehhauser, A.; Sticht, C.; Delatorre, C.; Wirtz, M.; Hell, R.; Dietz, K.J. The redox-sensitive module of cyclophilin 20-3, 2-cysteine peroxiredoxin and cysteine synthase integrates sulfur metabolism and oxylipin signaling in the high light acclimation response (2017), Plant J., 91, 995-1014 .